Organism: Homo sapiens (Human)

Member: Lactosylceramide 4-alpha-galactosyltransferase, gene A4GALT, UniProt Q9NPC4, EC 2.4.1.228
  a beta-D-Gal-(1->4)-beta-D-Glc-(1<->1)-Cer(d18:1(4E)) + UDP-alpha-D-galactose => a globoside Gb3Cer (d18:1(4E)) + UDP + H(+) [RHEA:11924] PMID:10748143, PMID:22965229
  an N(4)-{beta-D-Gal-(1->4)-beta-D-GlcNAc-(1->2)-alpha-D-Man-(1->3)-[beta-D-Gal-(1->4)-beta-D-GlcNAc-(1->2)-alpha-D-Man-(1->6)]-beta-D-Man-(1->4)-beta-D-GlcNAc-(1->4)-beta-D-GlcNAc}-L-asparaginyl-[protein] + 2 UDP-alpha-D-galactose => an N(4)-{alpha-D-Gal-(1->4)-beta-D-Gal-(1->4)-beta-D-GlcNAc-(1->2)-alpha-D-Man-(1->3)-[alpha-D-Gal-(1->4)-beta-D-Gal-(1->4)-beta-D-GlcNAc-(1->2)-alpha-D-Man-(1->6)]-beta-D-Man-(1->4)-beta-D-GlcNAc-(1->4)-beta-D-GlcNAc}-L-asparaginyl-[protein] + 2 UDP + 2 H(+) [RHEA:84931] PMID:33460651
  a globoside Gb4Cer + UDP-alpha-D-galactose => a globoside NOR1 + UDP + H(+) [RHEA:56184] PMID:26773500, PMID:22965229
  a globoside Gb4Cer (d18:1(4E)) + UDP-alpha-D-galactose => a globoside NOR1 (d18:1(4E)) + UDP + H(+) [RHEA:48284] PMID:26773500
  a beta-D-galactosyl-(1->4)-beta-D-glucosyl-(1<->1)-ceramide + UDP-alpha-D-galactose => a globoside Gb3Cer + UDP + H(+) [RHEA:56572] PMID:10748143, PMID:26773500, PMID:22965229, PMID:29572228
  a beta-D-Gal-(1<->1')-ceramide + UDP-alpha-D-galactose => alpha-D-Gal-(1->4)-beta-D-Gal-(1<->1')-Cer + UDP + H(+) [RHEA:60044] PMID:10748143
  a beta-D-galactosyl-(1<->1')-N-acylsphing-4-enine + UDP-alpha-D-galactose => alpha-D-Gal-(1->4)-beta-D-Gal-(1<->1')-Cer(d18:1(4E)) + UDP + H(+) [RHEA:60060] PMID:10748143
  a neolactoside nLc4Cer + UDP-alpha-D-galactose => a neolactoside IV(4)-alpha-Gal-nLc4Cer + UDP + H(+) [RHEA:84923] PMID:26773500
  a neolactoside nLc4Cer(d18:1(4E)) + UDP-alpha-D-galactose => a neolactoside IV(4)-alpha-Gal-nLc4Cer(d18:1(4E)) + UDP + H(+) [RHEA:86959] PMID:26773500
  Location: Golgi apparatus membrane; Single-pass type II membrane protein
  Evidence for the pathway: curator inference (PMID:33460651)
Member: Alpha-1,4-N-acetylglucosaminyltransferase, gene A4GNT, UniProt Q9UNA3, EC 2.4.1.-
  a beta-D-galactoside + UDP-N-acetyl-alpha-D-glucosamine => an N-acetyl-alpha-D-glucosaminyl-(1->4)-beta-D-galactosyl derivative + UDP + H(+) [RHEA:85983] PMID:10430883
  a 3-O-{beta-D-galactosyl-(1->3)-[N-acetyl-beta-D-glucosaminyl-(1->6)]-N-acetyl-alpha-D-galactosaminyl}-L-threonyl-[protein] + UDP-N-acetyl-alpha-D-glucosamine => a 3-O-{alpha-D-GlcNAc-(1->4)-beta-D-Gal-(1->3)-[beta-D-GlcNAc-(1->6)]-alpha-D-GalNAc}-L-threonyl-[protein] + UDP + H(+) [RHEA:86035] PMID:10430883
  a 3-O-{beta-D-Gal-(1->3)-[beta-D-Gal-(1->4)-beta-D-GlcNAc-(1->6)]-alpha-D-GalNAc}-L-threonyl-[protein] + 2 UDP-N-acetyl-alpha-D-glucosamine => a 3-O-{alpha-D-GlcNAc-(1->4)-beta-D-Gal-(1->3)-[alpha-D-GlcNAc-(1->4)-beta-D-Gal-(1->4)-beta-D-GlcNAc-(1->6)]-alpha-D-GalNAc}-L-threonyl-[protein] + 2 UDP + 2 H(+) [RHEA:86039] PMID:10430883
  a 3-O-{beta-D-Gal-(1->3)-[beta-D-Gal-(1->4)-beta-D-GlcNAc-(1->6)]-alpha-D-GalNAc}-L-seryl-[protein] + 2 UDP-N-acetyl-alpha-D-glucosamine => a 3-O-{alpha-D-GlcNAc-(1->4)-beta-D-Gal-(1->3)-[alpha-D-GlcNAc-(1->4)-beta-D-Gal-(1->4)-beta-D-GlcNAc-(1->6)]-alpha-D-GalNAc}-L-seryl-[protein] + 2 UDP + 2 H(+) [RHEA:86043] PMID:10430883
  3-O-{beta-D-galactosyl-(1->3)-[N-acetyl-beta-D-glucosaminyl-(1->6)]-N-acetyl-alpha-D-galactosaminyl}-L-seryl-[protein] + UDP-N-acetyl-alpha-D-glucosamine => a 3-O-{alpha-D-GlcNAc-(1->4)-beta-D-Gal-(1->3)-[beta-D-GlcNAc-(1->6)]-alpha-D-GalNAc}-L-seryl-[protein] + UDP + H(+) [RHEA:86059] PMID:10430883
  Location: Golgi apparatus membrane; Single-pass type II membrane protein
  Function: Catalyzes the transfer of N-acetylglucosamine (GlcNAc) residues from UDP-N-acetyl-alpha-D-glucosamine donnors to beta (1->4)-linked or beta-(1->3)-linked galactose residues on O-glycans like core 2 branched O-glycans (PubMed:10430883). Necessary for the synthesis of type III mucin which is specifically produced in the stomach, duodenum, and pancreatic duct (PubMed:10430883). May protect against inflammation-associated gastric adenocarcinomas (By similarity).
  Evidence for the pathway: experimental (PMID:10430883)
Member: Histo-blood group ABO system transferase, gene ABO, UniProt P16442, EC 2.4.1.40, 2.4.1.37
  an alpha-L-fucosyl-(1->2)-beta-D-galactosyl derivative + UDP-N-acetyl-alpha-D-galactosamine => an N-acetyl-alpha-D-galactosaminyl-(1->3)-[alpha-L-fucosyl-(1->2)]-beta-D-galactosyl derivative + UDP + H(+) [RHEA:19021] PMID:12198488, PMID:12529355, PMID:16326711, PMID:17259183
  an alpha-L-fucosyl-(1->2)-beta-D-galactosyl derivative + UDP-alpha-D-galactose => an alpha-D-galactosyl-(1->3)-[alpha-L-fucosyl-(1->2)]-beta-D-galactosyl derivative + UDP + H(+) [RHEA:14349] PMID:12198488, PMID:17259183, PMID:16326711
  an alpha-L-Fuc-(1->2)-beta-D-Gal-(1->3)-beta-D-GlcNAc derivative + UDP-N-acetyl-alpha-D-galactosamine => an alpha-D-GalNAc-(1->3)-[alpha-L-Fuc-(1->2)]-beta-D-Gal-(1->3)-beta-D-GlcNAc derivative + UDP + H(+) [RHEA:84499] PMID:16326711
  an alpha-L-Fuc-(1->2)-beta-D-Gal-(1->4)-beta-D-GlcNAc derivative + UDP-N-acetyl-alpha-D-galactosamine => an alpha-D-GalNAc-(1->3)-[alpha-L-Fuc-(1->2)]-beta-D-Gal-(1->4)-beta-D-GlcNAc derivative + UDP + H(+) [RHEA:84507] PMID:16326711
  an alpha-L-Fuc-(1->2)-beta-D-Gal-(1->3)-beta-D-GlcNAc derivative + UDP-alpha-D-galactose => an alpha-D-Gal-(1->3)-[alpha-L-Fuc-(1->2)]-beta-D-Gal-(1->3)-beta-D-GlcNAc derivative + UDP + H(+) [RHEA:84519] PMID:16326711
  an alpha-L-Fuc-(1->2)-beta-D-Gal-(1->4)-beta-D-GlcNAc derivative + UDP-alpha-D-galactose => an alpha-D-Gal-(1->3)-[alpha-L-Fuc-(1->2)]-beta-D-Gal-(1->4)-beta-D-GlcNAc derivative + UDP + H(+) [RHEA:84523] PMID:16326711
  an alpha-L-Fuc-(1->2)-beta-D-Gal-(1->3)-alpha-D-GalNAc derivative + UDP-alpha-D-galactose => an alpha-D-Gal-(1->3)-[alpha-L-Fuc-(1->2)]-beta-D-Gal-(1->3)-alpha-D-GalNAc derivative + UDP + H(+) [RHEA:84527]
  an alpha-L-Fuc-(1->2)-beta-D-Gal-(1->3)-beta-D-GalNAc derivative + UDP-alpha-D-galactose => an alpha-D-Gal-(1->3)-[alpha-L-Fuc-(1->2)]-beta-D-Gal-(1->3)-beta-D-GalNAc derivative + UDP + H(+) [RHEA:84739]
  an alpha-L-Fuc-(1->2)-beta-D-Gal-(1->4)-beta-D-Glc derivative + UDP-alpha-D-galactose => an alpha-D-Gal-(1->3)-[alpha-L-Fuc-(1->2)]-beta-D-Gal-(1->4)-beta-D-Glc derivative + UDP + H(+) [RHEA:84743]
  Cofactors: Mn(2+)
  Location: Golgi apparatus, Golgi stack membrane; Single-pass type II membrane protein. Secreted
  Function: This protein is the basis of the ABO blood group system. The histo-blood group ABO involves three carbohydrate antigens: A, B, and H. A, B, and AB individuals express a glycosyltransferase activity that converts the H antigen to the A antigen (by addition of N-acetyl-alpha-D-galactosamine (GalNAc)) or to the B antigen (by addition of galactose (Gal)), whereas O individuals lack such activity and express the H antigen precursor unmodified.
  Function: Catalyzes the transfer of GalNAc or Gal in an alpha1,3 linkage to the terminal Gal of all five types of naturally occurring H antigens, forming the antigenic structures of the A and B blood groups.
  Evidence for the pathway: curator inference
Member: Chitobiosyldiphosphodolichol beta-mannosyltransferase, gene ALG1, UniProt Q9BT22, EC 2.4.1.142
  an N,N'-diacetylchitobiosyl-diphospho-di-trans,poly-cis-dolichol + GDP-alpha-D-mannose => a beta-D-Man-(1->4)-beta-D-GlcNAc-(1->4)-alpha-D-GlcNAc-diphospho-di-trans,poly-cis-dolichol + GDP + H(+) [RHEA:13865] PMID:14973778
  Location: Endoplasmic reticulum membrane; Single-pass membrane protein
  Function: Mannosyltransferase that operates in the biosynthetic pathway of dolichol-linked oligosaccharides, the glycan precursors employed in protein asparagine (N)-glycosylation. The assembly of dolichol-linked oligosaccharides begins on the cytosolic side of the endoplasmic reticulum membrane and finishes in its lumen. The sequential addition of sugars to dolichol pyrophosphate produces dolichol-linked oligosaccharides containing fourteen sugars, including two GlcNAcs, nine mannoses and three glucoses. Once assembled, the oligosaccharide is transferred from the lipid to nascent proteins by oligosaccharyltransferases. Catalyzes, on the cytoplasmic face of the endoplasmic reticulum, the addition of the first mannose residues to the dolichol-linked oligosaccharide chain, to produce Man1GlcNAc(2)-PP-dolichol core oligosaccharide. Man1GlcNAc(2)-PP-dolichol is a substrate for ALG2, the following enzyme in the biosynthetic pathway.
  Evidence for the pathway: experimental (PMID:14973778)
Member: Dol-P-Glc:Glc(2)Man(9)GlcNAc(2)-PP-Dol alpha-1,2-glucosyltransferase A, gene ALG10, UniProt Q5BKT4, EC 2.4.1.256
  an alpha-D-Glc-(1->3)-alpha-D-Glc-(1->3)-alpha-D-Man-(1->2)-alpha-D-Man-(1->2)-alpha-D-Man-(1->3)-[alpha-D-Man-(1->2)-alpha-D-Man-(1->3)-[alpha-D-Man-(1->2)-alpha-D-Man-(1->6)]-alpha-D-Man-(1->6)]-beta-D-Man-(1->4)-beta-D-GlcNAc-(1->4)-alpha-D-GlcNAc-diphospho-di-trans,poly-cis-dolichol + a di-trans,poly-cis-dolichyl beta-D-glucosyl phosphate => a alpha-D-Glc-(1->2)-alpha-D-Glc-(1->3)-alpha-D-Glc-(1->3)-alpha-D-Man-(1->2)-alpha-D-Man-(1->2)-alpha-D-Man-(1->3)-[alpha-D-Man-(1->2)-alpha-D-Man-(1->3)-[alpha-D-Man-(1->2)-alpha-D-Man-(1->6)]-alpha-D-Man-(1->6)]-beta-D-Man-(1->4)-beta-D-GlcNAc-(1->4)-alpha-D-GlcNAc-diphospho-di-trans,poly-cis-dolichol + a di-trans,poly-cis-dolichyl phosphate + H(+) [RHEA:29543]
  Location: Endoplasmic reticulum membrane; Multi-pass membrane protein
  Evidence for the pathway: by similarity
Member: Dol-P-Glc:Glc(2)Man(9)GlcNAc(2)-PP-Dol alpha-1,2-glucosyltransferase B, gene ALG10B, UniProt Q5I7T1, EC 2.4.1.256
  an alpha-D-Glc-(1->3)-alpha-D-Glc-(1->3)-alpha-D-Man-(1->2)-alpha-D-Man-(1->2)-alpha-D-Man-(1->3)-[alpha-D-Man-(1->2)-alpha-D-Man-(1->3)-[alpha-D-Man-(1->2)-alpha-D-Man-(1->6)]-alpha-D-Man-(1->6)]-beta-D-Man-(1->4)-beta-D-GlcNAc-(1->4)-alpha-D-GlcNAc-diphospho-di-trans,poly-cis-dolichol + a di-trans,poly-cis-dolichyl beta-D-glucosyl phosphate => a alpha-D-Glc-(1->2)-alpha-D-Glc-(1->3)-alpha-D-Glc-(1->3)-alpha-D-Man-(1->2)-alpha-D-Man-(1->2)-alpha-D-Man-(1->3)-[alpha-D-Man-(1->2)-alpha-D-Man-(1->3)-[alpha-D-Man-(1->2)-alpha-D-Man-(1->6)]-alpha-D-Man-(1->6)]-beta-D-Man-(1->4)-beta-D-GlcNAc-(1->4)-alpha-D-GlcNAc-diphospho-di-trans,poly-cis-dolichol + a di-trans,poly-cis-dolichyl phosphate + H(+) [RHEA:29543] PMID:20950623
  Location: Endoplasmic reticulum membrane; Multi-pass membrane protein
  Evidence for the pathway: experimental (PMID:20950623)
Member: GDP-Man:Man(3)GlcNAc(2)-PP-Dol alpha-1,2-mannosyltransferase, gene ALG11, UniProt Q2TAA5, EC 2.4.1.131
  an alpha-D-Man-(1->3)-[alpha-D-Man-(1->6)]-beta-D-Man-(1->4)-beta-D-GlcNAc-(1->4)-alpha-D-GlcNAc-diphospho-di-trans,poly-cis-dolichol + 2 GDP-alpha-D-mannose => an alpha-D-Man-(1->2)-alpha-D-Man-(1->2)-alpha-D-Man-(1->3)-[alpha-D-Man-(1->6)]-beta-D-Man-(1->4)-beta-D-GlcNAc-(1->4)-alpha-D-GlcNAc-diphospho-di-trans,poly-cis-dolichol + 2 GDP + 2 H(+) [RHEA:29523] PMID:20080937
  Location: Endoplasmic reticulum membrane; Single-pass membrane protein
  Evidence for the pathway: experimental (PMID:20080937)
Member: Dol-P-Man:Man(7)GlcNAc(2)-PP-Dol alpha-1,6-mannosyltransferase, gene ALG12, UniProt Q9BV10, EC 2.4.1.260
  an alpha-D-Man-(1->2)-alpha-D-Man-(1->2)-alpha-D-Man-(1->3)-[alpha-D-Man-(1->2)-alpha-D-Man-(1->3)-alpha-D-Man-(1->6)]-beta-D-Man-(1->4)-beta-D-GlcNAc-(1->4)-alpha-D-GlcNAc-diphospho-di-trans,poly-cis-dolichol + a di-trans,poly-cis-dolichyl beta-D-mannosyl phosphate => an alpha-D-Man-(1->2)-alpha-D-Man-(1->2)-alpha-D-Man-(1->3)-[alpha-D-Man-(1->2)-alpha-D-Man-(1->3)-[alpha-D-Man-(1->6)]-alpha-D-Man-(1->6)]-beta-D-Man-(1->4)-beta-D-GlcNAc-(1->4)-alpha-D-GlcNAc-diphospho-di-trans,poly-cis-dolichol + a di-trans,poly-cis-dolichyl phosphate + H(+) [RHEA:29535] PMID:11983712, PMID:12093361, PMID:12217961
  Location: Endoplasmic reticulum membrane; Multi-pass membrane protein
  Evidence for the pathway: experimental (PMID:11983712, PMID:12093361)
Member: Alpha-1,3/1,6-mannosyltransferase ALG2, gene ALG2, UniProt Q9H553, EC 2.4.1.132, 2.4.1.257
  a beta-D-Man-(1->4)-beta-D-GlcNAc-(1->4)-alpha-D-GlcNAc-diphospho-di-trans,poly-cis-dolichol + GDP-alpha-D-mannose => an alpha-D-Man-(1->3)-beta-D-Man-(1->4)-beta-D-GlcNAc-(1->4)-alpha-D-GlcNAc-diphospho-di-trans,poly-cis-dolichol + GDP + H(+) [RHEA:29515] PMID:12684507, PMID:35136180
  an alpha-D-Man-(1->3)-beta-D-Man-(1->4)-beta-D-GlcNAc-(1->4)-alpha-D-GlcNAc-diphospho-di-trans,poly-cis-dolichol + GDP-alpha-D-mannose => an alpha-D-Man-(1->3)-[alpha-D-Man-(1->6)]-beta-D-Man-(1->4)-beta-D-GlcNAc-(1->4)-alpha-D-GlcNAc-diphospho-di-trans,poly-cis-dolichol + GDP + H(+) [RHEA:29519] PMID:12684507, PMID:35136180
  a beta-D-Man-(1->4)-beta-D-GlcNAc-(1->4)-alpha-D-GlcNAc-diphospho-di-trans,poly-cis-dolichol + GDP-alpha-D-mannose => an alpha-D-Man-(1->6)-beta-D-Man-(1->4)-beta-D-GlcNAc-(1->4)-alpha-D-GlcNAc-diphospho-di-trans,poly-cis-dolichol + GDP + H(+) [RHEA:79023] PMID:35136180
  an alpha-D-Man-(1->6)-beta-D-Man-(1->4)-beta-D-GlcNAc-(1->4)-alpha-D-GlcNAc-diphospho-di-trans,poly-cis-dolichol + GDP-alpha-D-mannose => an alpha-D-Man-(1->3)-[alpha-D-Man-(1->6)]-beta-D-Man-(1->4)-beta-D-GlcNAc-(1->4)-alpha-D-GlcNAc-diphospho-di-trans,poly-cis-dolichol + GDP + H(+) [RHEA:79027] PMID:35136180
  Location: Endoplasmic reticulum membrane; Single-pass membrane protein
  Function: Mannosyltransferase that operates in the biosynthetic pathway of dolichol-linked oligosaccharides, the glycan precursors employed in protein asparagine (N)-glycosylation. The assembly of dolichol-linked oligosaccharides begins on the cytosolic side of the endoplasmic reticulum membrane and finishes in its lumen. The sequential addition of sugars to dolichol pyrophosphate produces dolichol-linked oligosaccharides containing fourteen sugars, including two GlcNAcs, nine mannoses and three glucoses. Once assembled, the oligosaccharide is transferred from the lipid to nascent proteins by oligosaccharyltransferases. Catalyzes, on the cytoplasmic face of the endoplasmic reticulum, the addition of the second and third mannose residues to the dolichol-linked oligosaccharide chain, to produce Man3GlcNAc(2)-PP-dolichol core oligosaccharide. Man3GlcNAc(2)-PP-dolichol is a substrate for ALG11, the following enzyme in the biosynthetic pathway (PubMed:12684507, PubMed:35136180). While both alpha 1,3 and alpha 1,6 linkages are possible, the sequential addition of alpha 1,3 followed by alpha 1,6 is probably the preferred route (PubMed:35136180).
  Evidence for the pathway: experimental (PMID:12684507)
Member: Dol-P-Man:Man(5)GlcNAc(2)-PP-Dol alpha-1,3-mannosyltransferase, gene ALG3, UniProt Q92685, EC 2.4.1.258
  an alpha-D-Man-(1->2)-alpha-D-Man-(1->2)-alpha-D-Man-(1->3)-[alpha-D-Man-(1->6)]-beta-D-Man-(1->4)-beta-D-GlcNAc-(1->4)-alpha-D-GlcNAc-diphospho-di-trans,poly-cis-dolichol + a di-trans,poly-cis-dolichyl beta-D-mannosyl phosphate => an alpha-D-Man-(1->2)-alpha-D-Man-(1->2)-alpha-D-Man-(1->3)-[alpha-D-Man-(1->3)-alpha-D-Man-(1->6)]-beta-D-Man-(1->4)-beta-D-GlcNAc-(1->4)-alpha-D-GlcNAc-diphospho-di-trans,poly-cis-dolichol + a di-trans,poly-cis-dolichyl phosphate + H(+) [RHEA:29527] PMID:10581255
  Location: Endoplasmic reticulum membrane; Multi-pass membrane protein
  Evidence for the pathway: experimental (PMID:10581255)
Member: Dolichyl-phosphate beta-glucosyltransferase, gene ALG5, UniProt Q9Y673, EC 2.4.1.117
  a di-trans,poly-cis-dolichyl phosphate + UDP-alpha-D-glucose => a di-trans,poly-cis-dolichyl beta-D-glucosyl phosphate + UDP [RHEA:15401] PMID:10359825
  Location: Endoplasmic reticulum membrane; Single-pass membrane protein
  Function: Dolichyl-phosphate beta-glucosyltransferase that operates in the biosynthetic pathway of dolichol-linked oligosaccharides, the glycan precursors employed in protein asparagine (N)-glycosylation. The assembly of dolichol-linked oligosaccharides begins on the cytosolic side of the endoplasmic reticulum membrane and finishes in its lumen. The sequential addition of sugars to dolichol pyrophosphate produces dolichol-linked oligosaccharides containing fourteen sugars, including two GlcNAcs, nine mannoses and three glucoses. Once assembled, the oligosaccharide is transferred from the lipid to nascent proteins by oligosaccharyltransferases. Dolichyl-phosphate beta-glucosyltransferase produces dolichyl beta-D-glucosyl phosphate/Dol-P-Glc, the glucose donor substrate used sequentially by ALG6, ALG8 and ALG10 to add glucose residues on top of the Man(9)GlcNAc(2)-PP-Dol structure. These are the three last steps in the biosynthetic pathway of dolichol-linked oligosaccharides to produce Glc(3)Man(9)GlcNAc(2)-PP-Dol. The enzyme is most probably active on the cytoplasmic side of the endoplasmic reticulum while its product Dol-P-Glc is the substrate for ALG6, ALG8 and ALG11 in the lumen of the endoplasmic reticulum.
  Evidence for the pathway: experimental (PMID:10359825, PMID:35896117)
Member: Dolichyl pyrophosphate Man9GlcNAc2 alpha-1,3-glucosyltransferase, gene ALG6, UniProt Q9Y672, EC 2.4.1.267
  an alpha-D-Man-(1->2)-alpha-D-Man-(1->2)-alpha-D-Man-(1->3)-[alpha-D-Man-(1->2)-alpha-D-Man-(1->3)-[alpha-D-Man-(1->2)-alpha-D-Man-(1->6)]-alpha-D-Man-(1->6)]-beta-D-Man-(1->4)-beta-D-GlcNAc-(1->4)-alpha-D-GlcNAc-diphospho-di-trans,poly-cis-dolichol + a di-trans,poly-cis-dolichyl beta-D-glucosyl phosphate => an alpha-D-Glc-(1->3)-alpha-D-Man-(1->2)-alpha-D-Man-(1->2)-alpha-D-Man-(1->3)-[alpha-D-Man-(1->2)-alpha-D-Man-(1->3)-[alpha-D-Man-(1->2)-alpha-D-Man-(1->6)]-alpha-D-Man-(1->6)]-beta-D-Man-(1->4)-beta-D-GlcNAc-(1->4)-alpha-D-GlcNAc-diphospho-di-trans,poly-cis-dolichol + a di-trans,poly-cis-dolichyl phosphate + H(+) [RHEA:30635] PMID:10359825, PMID:25792706
  Location: Endoplasmic reticulum membrane; Multi-pass membrane protein
  Function: Dolichyl pyrophosphate Man9GlcNAc2 alpha-1,3-glucosyltransferase that operates in the biosynthetic pathway of dolichol-linked oligosaccharides, the glycan precursors employed in protein asparagine (N)-glycosylation. The assembly of dolichol-linked oligosaccharides begins on the cytosolic side of the endoplasmic reticulum membrane and finishes in its lumen. The sequential addition of sugars to dolichol pyrophosphate produces dolichol-linked oligosaccharides containing fourteen sugars, including two GlcNAcs, nine mannoses and three glucoses. Once assembled, the oligosaccharide is transferred from the lipid to nascent proteins by oligosaccharyltransferases. In the lumen of the endoplasmic reticulum, adds the first glucose residue from dolichyl phosphate glucose (Dol-P-Glc) onto the lipid-linked oligosaccharide intermediate Man(9)GlcNAc(2)-PP-Dol to produce Glc(1)Man(9)GlcNAc(2)-PP-Dol. Glc(1)Man(9)GlcNAc(2)-PP-Dol is a substrate for ALG8, the following enzyme in the biosynthetic pathway.
  Evidence for the pathway: experimental (PMID:10359825, PMID:25792706)
Member: Dolichyl pyrophosphate Glc1Man9GlcNAc2 alpha-1,3-glucosyltransferase, gene ALG8, UniProt Q9BVK2, EC 2.4.1.265
  an alpha-D-Glc-(1->3)-alpha-D-Man-(1->2)-alpha-D-Man-(1->2)-alpha-D-Man-(1->3)-[alpha-D-Man-(1->2)-alpha-D-Man-(1->3)-[alpha-D-Man-(1->2)-alpha-D-Man-(1->6)]-alpha-D-Man-(1->6)]-beta-D-Man-(1->4)-beta-D-GlcNAc-(1->4)-alpha-D-GlcNAc-diphospho-di-trans,poly-cis-dolichol + a di-trans,poly-cis-dolichyl beta-D-glucosyl phosphate => an alpha-D-Glc-(1->3)-alpha-D-Glc-(1->3)-alpha-D-Man-(1->2)-alpha-D-Man-(1->2)-alpha-D-Man-(1->3)-[alpha-D-Man-(1->2)-alpha-D-Man-(1->3)-[alpha-D-Man-(1->2)-alpha-D-Man-(1->6)]-alpha-D-Man-(1->6)]-beta-D-Man-(1->4)-beta-D-GlcNAc-(1->4)-alpha-D-GlcNAc-diphospho-di-trans,poly-cis-dolichol + a di-trans,poly-cis-dolichyl phosphate + H(+) [RHEA:31307] PMID:12480927, PMID:15235028
  Location: Endoplasmic reticulum membrane; Multi-pass membrane protein
  Function: Dolichyl pyrophosphate Glc1Man9GlcNAc2 alpha-1,3-glucosyltransferase that operates in the biosynthetic pathway of dolichol-linked oligosaccharides, the glycan precursors employed in protein asparagine (N)-glycosylation. The assembly of dolichol-linked oligosaccharides begins on the cytosolic side of the endoplasmic reticulum membrane and finishes in its lumen. The sequential addition of sugars to dolichol pyrophosphate produces dolichol-linked oligosaccharides containing fourteen sugars, including two GlcNAcs, nine mannoses and three glucoses. Once assembled, the oligosaccharide is transferred from the lipid to nascent proteins by oligosaccharyltransferases. In the lumen of the endoplasmic reticulum, adds the second glucose residue from dolichyl phosphate glucose (Dol-P-Glc) onto the lipid-linked oligosaccharide intermediate Glc(1)Man(9)GlcNAc(2)-PP-Dol to produce Glc(2)Man(9)GlcNAc(2)-PP-Dol. Glc(2)Man(9)GlcNAc(2)-PP-Dol is a substrate for ALG10, the following enzyme in the biosynthetic pathway (PubMed:12480927, PubMed:15235028). Required for PKD1/Polycystin-1 maturation and localization to the plasma membrane of the primary cilia (By similarity).
  Evidence for the pathway: experimental (PMID:12480927, PMID:15235028)
Member: Alpha-1,2-mannosyltransferase ALG9, gene ALG9, UniProt Q9H6U8, EC 2.4.1.259, 2.4.1.261
  an alpha-D-Man-(1->2)-alpha-D-Man-(1->2)-alpha-D-Man-(1->3)-[alpha-D-Man-(1->3)-alpha-D-Man-(1->6)]-beta-D-Man-(1->4)-beta-D-GlcNAc-(1->4)-alpha-D-GlcNAc-diphospho-di-trans,poly-cis-dolichol + a di-trans,poly-cis-dolichyl beta-D-mannosyl phosphate => an alpha-D-Man-(1->2)-alpha-D-Man-(1->2)-alpha-D-Man-(1->3)-[alpha-D-Man-(1->2)-alpha-D-Man-(1->3)-alpha-D-Man-(1->6)]-beta-D-Man-(1->4)-beta-D-GlcNAc-(1->4)-alpha-D-GlcNAc-diphospho-di-trans,poly-cis-dolichol + a di-trans,poly-cis-dolichyl phosphate + H(+) [RHEA:29531] PMID:15148656, PMID:15945070
  an alpha-D-Man-(1->2)-alpha-D-Man-(1->2)-alpha-D-Man-(1->3)-[alpha-D-Man-(1->2)-alpha-D-Man-(1->3)-[alpha-D-Man-(1->6)]-alpha-D-Man-(1->6)]-beta-D-Man-(1->4)-beta-D-GlcNAc-(1->4)-alpha-D-GlcNAc-diphospho-di-trans,poly-cis-dolichol + a di-trans,poly-cis-dolichyl beta-D-mannosyl phosphate => an alpha-D-Man-(1->2)-alpha-D-Man-(1->2)-alpha-D-Man-(1->3)-[alpha-D-Man-(1->2)-alpha-D-Man-(1->3)-[alpha-D-Man-(1->2)-alpha-D-Man-(1->6)]-alpha-D-Man-(1->6)]-beta-D-Man-(1->4)-beta-D-GlcNAc-(1->4)-alpha-D-GlcNAc-diphospho-di-trans,poly-cis-dolichol + a di-trans,poly-cis-dolichyl phosphate + H(+) [RHEA:29539] PMID:15148656, PMID:15945070
  Location: Endoplasmic reticulum membrane; Multi-pass membrane protein
  Evidence for the pathway: experimental (PMID:15148656, PMID:15945070)
Member: UDP-GalNAc:beta-1,3-N-acetylgalactosaminyltransferase 1, gene B3GALNT1, UniProt O75752, EC 2.4.1.79
  a globoside Gb3Cer (d18:1(4E)) + UDP-N-acetyl-alpha-D-galactosamine => a globoside Gb4Cer (d18:1(4E)) + UDP + H(+) [RHEA:22252] PMID:10993897
  Cofactors: Mg(2+)
  Location: Golgi apparatus membrane; Single-pass type II membrane protein
Member: UDP-GalNAc:beta-1,3-N-acetylgalactosaminyltransferase 2, gene B3GALNT2, UniProt Q8NCR0, EC 2.4.1.313
  3-O-(N-acetyl-beta-D-glucosaminyl-(1->4)-alpha-D-mannosyl)-L-threonyl-[protein] + UDP-N-acetyl-alpha-D-galactosamine = 3-O-[beta-D-GalNAc-(1->3)-beta-D-GlcNAc-(1->4)-alpha-D-Man]-L-Thr-[protein] + UDP + H(+) [RHEA:37667] PMID:23929950
  Location: Golgi apparatus membrane; Single-pass type II membrane protein. Endoplasmic reticulum
  Function: Beta-1,3-N-acetylgalactosaminyltransferase that synthesizes a unique carbohydrate structure, GalNAc-beta-1-3GlcNAc, on N- and O-glycans. Has no galactose nor galactosaminyl transferase activity toward any acceptor substrate. Involved in alpha-dystroglycan (DAG1) glycosylation: acts coordinately with GTDC2/POMGnT2 to synthesize a GalNAc-beta3-GlcNAc-beta-terminus at the 4-position of protein O-mannose in the biosynthesis of the phosphorylated O-mannosyl trisaccharide (N-acetylgalactosamine-beta-3-N-acetylglucosamine-beta-4-(phosphate-6-)mannose), a carbohydrate structure present in alpha-dystroglycan, which is required for binding laminin G-like domain-containing extracellular proteins with high affinity.
Member: Beta-1,3-galactosyltransferase 1, gene B3GALT1, UniProt Q9Y5Z6, EC 2.4.1.86
  an N-acetyl-beta-D-glucosaminyl derivative + UDP-alpha-D-galactose => a beta-D-galactosyl-(1->3)-N-acetyl-beta-D-glucosaminyl derivative + UDP + H(+) [RHEA:53432] PMID:9582303
  a beta-D-GlcNAc-(1->3)-beta-D-Gal-(1->4)-beta-D-Glc-(1<->1)-Cer(d18:1(4E)) + UDP-alpha-D-galactose => a beta-D-Gal-(1->3)-beta-D-GlcNAc-(1->3)-beta-D-Gal-(1->4)-beta-D-Glc-(1<->1')-Cer(d18:1(4E)) + UDP + H(+) [RHEA:16045] PMID:9582303
  Cofactors: Mn(2+)
  Location: Golgi apparatus membrane; Single-pass type II membrane protein
  Function: Beta-1,3-galactosyltransferase that transfers galactose from UDP-alpha-D-galactose to substrates with a terminal beta-N-acetylglucosamine (beta-GlcNAc) residue. Involved in the biosynthesis of the carbohydrate moieties of glycolipids and glycoproteins. Inactive towards substrates with terminal alpha-N-acetylglucosamine (alpha-GlcNAc) or alpha-N-acetylgalactosamine (alpha-GalNAc) residues.
Member: Beta-1,3-galactosyltransferase 2, gene B3GALT2, UniProt O43825, EC 2.4.1.86
  an N-acetyl-beta-D-glucosaminyl derivative + UDP-alpha-D-galactose = a beta-D-galactosyl-(1->3)-N-acetyl-beta-D-glucosaminyl derivative + UDP + H(+) [RHEA:53432] PMID:9417100, PMID:9582303
  a beta-D-GlcNAc-(1->3)-beta-D-Gal-(1->4)-beta-D-Glc-(1<->1)-Cer(d18:1(4E)) + UDP-alpha-D-galactose => a beta-D-Gal-(1->3)-beta-D-GlcNAc-(1->3)-beta-D-Gal-(1->4)-beta-D-Glc-(1<->1')-Cer(d18:1(4E)) + UDP + H(+) [RHEA:16045] PMID:9582303
  a neolactoside IV(3)-beta-GlcNAc-nLc4Cer(d18:1(4E)) + UDP-alpha-D-galactose => a neolactoside IV(3)-beta-[Gal-beta-(1->3)-GlcNAc]-nLc4Cer(d18:1(4E)) + UDP + H(+) [RHEA:41936] PMID:9582303
  Cofactors: Mn(2+)
  Location: Golgi apparatus membrane; Single-pass type II membrane protein
  Function: Beta-1,3-galactosyltransferase that transfers galactose from UDP-galactose to substrates with a terminal beta-N-acetylglucosamine (beta-GlcNAc) residue. Can also utilize substrates with a terminal galactose residue, albeit with lower efficiency. Involved in the biosynthesis of the carbohydrate moieties of glycolipids and glycoproteins. Inactive towards substrates with terminal alpha-N-acetylglucosamine (alpha-GlcNAc) or alpha-N-acetylgalactosamine (alpha-GalNAc) residues.
Member: Beta-1,3-galactosyltransferase 4, gene B3GALT4, UniProt O96024, EC 2.4.1.62
  a ganglioside GM2 (d18:1(4E)) + UDP-alpha-D-galactose => a ganglioside GM1 (d18:1(4E)) + UDP + H(+) [RHEA:16773] PMID:9582303
  a ganglioside GM2 + UDP-alpha-D-galactose => a ganglioside GM1 + UDP + H(+) [RHEA:48280]
  a ganglioside GD2 (d18:1(4E)) + UDP-alpha-D-galactose => a ganglioside GD1b (d18:1(4E)) + UDP + H(+) [RHEA:47568]
  a ganglioside GA2 (d18:1(4E)) + UDP-alpha-D-galactose => a ganglioside GA1 (d18:1(4E)) + UDP + H(+) [RHEA:41960]
  Location: Golgi apparatus membrane; Single-pass type II membrane protein
Member: Beta-1,3-galactosyltransferase 5, gene B3GALT5, UniProt Q9Y2C3, EC 2.4.1.-
  a globoside Gb4Cer (d18:1(4E)) + UDP-alpha-D-galactose => a globoside GalGb4Cer (d18:1(4E)) + UDP + H(+) [RHEA:41996] PMID:10406968, PMID:10837462
  Location: Golgi apparatus membrane; Single-pass type II membrane protein
Member: Galactosylgalactosylxylosylprotein 3-beta-glucuronosyltransferase 1, gene B3GAT1, UniProt Q9P2W7, EC 2.4.1.135
  3-O-(beta-D-galactosyl-(1->3)-beta-D-galactosyl-(1->4)-beta-D-xylosyl)-L-seryl-[protein] + UDP-alpha-D-glucuronate = 3-O-(beta-D-GlcA-(1->3)-beta-D-Gal-(1->3)-beta-D-Gal-(1->4)-beta-D-Xyl)-L-seryl-[protein] + UDP + H(+) [RHEA:24168]
  Cofactors: Mn(2+)
  Location: [Isoform 1]: Golgi apparatus membrane; Single-pass type II membrane protein. Secreted. [Isoform 2]: Golgi apparatus membrane; Single-pass type II membrane protein. Endoplasmic reticulum membrane. Secreted
  Function: Involved in the biosynthesis of L2/HNK-1 carbohydrate epitope on glycoproteins. Can also play a role in glycosaminoglycan biosynthesis. Substrates include asialo-orosomucoid (ASOR), asialo-fetuin, and asialo-neural cell adhesion molecule. Requires sphingomyelin for activity: stearoyl-sphingomyelin was the most effective, followed by palmitoyl-sphingomyelin and lignoceroyl-sphingomyelin. Activity was demonstrated only for sphingomyelin with a saturated fatty acid and not for that with an unsaturated fatty acid, regardless of the length of the acyl group.
Member: Galactosylgalactosylxylosylprotein 3-beta-glucuronosyltransferase 2, gene B3GAT2, UniProt Q9NPZ5, EC 2.4.1.135
  3-O-(beta-D-galactosyl-(1->3)-beta-D-galactosyl-(1->4)-beta-D-xylosyl)-L-seryl-[protein] + UDP-alpha-D-glucuronate = 3-O-(beta-D-GlcA-(1->3)-beta-D-Gal-(1->3)-beta-D-Gal-(1->4)-beta-D-Xyl)-L-seryl-[protein] + UDP + H(+) [RHEA:24168]
  Cofactors: Mn(2+)
  Location: Golgi apparatus membrane; Single-pass type II membrane protein
  Function: Involved in the biosynthesis of L2/HNK-1 carbohydrate epitope on both glycolipids and glycoproteins.
Member: Galactosylgalactosylxylosylprotein 3-beta-glucuronosyltransferase 3, gene B3GAT3, UniProt O94766, EC 2.4.1.135
  3-O-(beta-D-galactosyl-(1->3)-beta-D-galactosyl-(1->4)-beta-D-xylosyl)-L-seryl-[protein] + UDP-alpha-D-glucuronate = 3-O-(beta-D-GlcA-(1->3)-beta-D-Gal-(1->3)-beta-D-Gal-(1->4)-beta-D-Xyl)-L-seryl-[protein] + UDP + H(+) [RHEA:24168] PMID:25893793
  Cofactors: Mn(2+)
  Regulation: Inhibited by EDTA.
  Location: Golgi apparatus membrane; Single-pass type II membrane protein. Golgi apparatus, cis-Golgi network
  Function: Glycosaminoglycans biosynthesis (PubMed:25893793). Involved in forming the linkage tetrasaccharide present in heparan sulfate and chondroitin sulfate. Transfers a glucuronic acid moiety from the uridine diphosphate-glucuronic acid (UDP-GlcUA) to the common linkage region trisaccharide Gal-beta-1,3-Gal-beta-1,4-Xyl covalently bound to a Ser residue at the glycosaminylglycan attachment site of proteoglycans. Can also play a role in the biosynthesis of l2/HNK-1 carbohydrate epitope on glycoproteins. Shows strict specificity for Gal-beta-1,3-Gal-beta-1,4-Xyl, exhibiting negligible incorporation into other galactoside substrates including Galbeta1-3Gal beta1-O-benzyl, Galbeta1-4GlcNAc and Galbeta1-4Glc. Stimulates 2-phosphoxylose phosphatase activity of PXYLP1 in presence of uridine diphosphate-glucuronic acid (UDP-GlcUA) during completion of linkage region formation (PubMed:24425863).
Member: Beta-1,3-glucosyltransferase, gene B3GLCT, UniProt Q6Y288, EC 2.4.1.-
  3-O-(alpha-L-fucosyl)-L-seryl-[protein] + UDP-alpha-D-glucose => 3-O-(beta-D-glucosyl-(1->3)-alpha-L-fucosyl)-L-seryl-[protein] + UDP + H(+) [RHEA:70543] PMID:16899492
  3-O-(alpha-L-fucosyl)-L-threonyl-[protein] + UDP-alpha-D-glucose => 3-O-(beta-D-glucosyl-(1->3)-alpha-L-fucosyl)-L-threonyl-[protein] + UDP + H(+) [RHEA:70547] PMID:16899492
  Location: Endoplasmic reticulum membrane; Single-pass type II membrane protein
  Function: Beta-1,3-glucosyltransferase involved in one of the two pathways responsible for protein O-linked fucosylation, a unique post-translational modification of cysteine-knotted proteins that regulates various biological processes. This pathway targets proteins with Thrombospondin type-1 (TSP1) repeats (TSR) in the endoplasmic reticulum. It starts with POFUT2, which attaches fucose via an O-glycosidic bond to a conserved serine or threonine residue. B3GLCT extends this modification by transferring a glucose molecule from UDP-glucose to the fucose.
  Evidence for the pathway: experimental (PMID:16899492)
Member: N-acetyllactosaminide beta-1,3-N-acetylglucosaminyltransferase 2, gene B3GNT2, UniProt Q9NY97, EC 2.4.1.149
  a beta-D-galactosyl-(1->4)-N-acetyl-beta-D-glucosaminyl derivative + UDP-N-acetyl-alpha-D-glucosamine = an N-acetyl-beta-D-glucosaminyl-(1->3)-beta-D-galactosyl-(1->4)-N-acetyl-beta-D-glucosaminyl derivative + UDP + H(+) [RHEA:14389] PMID:11042166, PMID:18826941, PMID:25279697, PMID:9892646
  Cofactors: Mn(2+)
  Location: Golgi apparatus membrane; Single-pass type II membrane protein
  Function: Beta-1,3-N-acetylglucosaminyltransferase involved in the synthesis of poly-N-acetyllactosamine. Catalyzes the initiation and elongation of poly-N-acetyllactosamine chains. Shows a marked preference for Gal(beta1-4)Glc(NAc)-based acceptors (PubMed:9892646). Probably constitutes the main polylactosamine synthase.
  Evidence for the pathway: experimental (PMID:18826941, PMID:25279697)
Member: N-acetyllactosaminide beta-1,3-N-acetylglucosaminyltransferase 3, gene B3GNT3, UniProt Q9Y2A9, EC 2.4.1.149, 2.4.1.146
  a 3-O-{beta-D-galactosyl-(1->3)-[N-acetyl-beta-D-glucosaminyl-(1->6)]-N-acetyl-alpha-D-galactosaminyl}-L-threonyl-[protein] + UDP-N-acetyl-alpha-D-glucosamine = 3-O-{beta-D-GlcNAc-(1->3)-beta-D-Gal-(1->3)-[beta-D-GlcNAc-(1->6)]-alpha-D-GalNAc}-L-threonyl-[protein] + UDP + H(+) [RHEA:56224] PMID:11439191
  3-O-{beta-D-galactosyl-(1->3)-[N-acetyl-beta-D-glucosaminyl-(1->6)]-N-acetyl-alpha-D-galactosaminyl}-L-seryl-[protein] + UDP-N-acetyl-alpha-D-glucosamine = 3-O-{beta-D-GlcNAc-(1->3)-beta-D-Gal-(1->3)-[beta-D-GlcNAc-(1->6)]-alpha-D-GalNAc}-L-seryl-[protein] + UDP + H(+) [RHEA:56220] PMID:11439191
  a beta-D-galactosyl-(1->4)-N-acetyl-beta-D-glucosaminyl derivative + UDP-N-acetyl-alpha-D-glucosamine = an N-acetyl-beta-D-glucosaminyl-(1->3)-beta-D-galactosyl-(1->4)-N-acetyl-beta-D-glucosaminyl derivative + UDP + H(+) [RHEA:14389] PMID:11042166
  Location: Golgi apparatus membrane; Single-pass type II membrane protein
  Function: Beta-1,3-N-acetylglucosaminyltransferase involved in the synthesis of poly-N-acetyllactosamine. Has activity for type 2 oligosaccharides (PubMed:11042166). Also acts as a core1-1,3-N-acetylglucosaminyltransferase (Core1-beta3GlcNAcT) to form the 6-sulfo sialyl Lewis x on extended core1 O-glycans (PubMed:11439191).
Member: N-acetyllactosaminide beta-1,3-N-acetylglucosaminyltransferase 4, gene B3GNT4, UniProt Q9C0J1, EC 2.4.1.149
  a beta-D-galactosyl-(1->4)-N-acetyl-beta-D-glucosaminyl derivative + UDP-N-acetyl-alpha-D-glucosamine = an N-acetyl-beta-D-glucosaminyl-(1->3)-beta-D-galactosyl-(1->4)-N-acetyl-beta-D-glucosaminyl derivative + UDP + H(+) [RHEA:14389] PMID:11042166
  Location: Golgi apparatus membrane; Single-pass type II membrane protein
Member: Lactosylceramide 1,3-N-acetyl-beta-D-glucosaminyltransferase, gene B3GNT5, UniProt Q9BYG0, EC 2.4.1.206
  a beta-D-Gal-(1->4)-beta-D-Glc-(1<->1)-Cer(d18:1(4E)) + UDP-N-acetyl-alpha-D-glucosamine => a beta-D-GlcNAc-(1->3)-beta-D-Gal-(1->4)-beta-D-Glc-(1<->1)-Cer(d18:1(4E)) + UDP + H(+) [RHEA:13905] PMID:11283017, PMID:11384981
  a neolactoside nLc4Cer(d18:1(4E)) + UDP-N-acetyl-alpha-D-glucosamine => a neolactoside IV(3)-beta-GlcNAc-nLc4Cer(d18:1(4E)) + UDP + H(+) [RHEA:23004] PMID:11283017
  Location: Golgi apparatus membrane; Single-pass type II membrane protein
  Function: Beta-1,3-N-acetylglucosaminyltransferase that plays a key role in the synthesis of lacto- or neolacto-series carbohydrate chains on glycolipids, notably by participating in biosynthesis of HNK-1 and Lewis X carbohydrate structures. Has strong activity toward lactosylceramide (LacCer) and neolactotetraosylceramide (nLc(4)Cer; paragloboside), resulting in the synthesis of Lc(3)Cer and neolactopentaosylceramide (nLc(5)Cer), respectively. Probably plays a central role in regulating neolacto-series glycolipid synthesis during embryonic development.
Member: Acetylgalactosaminyl-O-glycosyl-glycoprotein beta-1,3-N-acetylglucosaminyltransferase, gene B3GNT6, UniProt Q6ZMB0, EC 2.4.1.147
  a 3-O-[N-acetyl-alpha-D-galactosaminyl]-L-threonyl-[protein] + UDP-N-acetyl-alpha-D-glucosamine = a 3-O-[N-acetyl-beta-D-glucosaminyl-(1->3)-N-acetyl-alpha-D-galactosaminyl]-L-threonyl-[protein] + UDP + H(+) [RHEA:46880] PMID:7655172
  a 3-O-[N-acetyl-alpha-D-galactosaminyl]-L-seryl-[protein] + UDP-N-acetyl-alpha-D-glucosamine = 3-O-[N-acetyl-beta-D-glucosaminyl-(1->3)-N-acetyl-alpha-D-galactosaminyl]-L-seryl-[protein] + UDP + H(+) [RHEA:46884] PMID:7655172
  Location: Golgi apparatus membrane; Single-pass type II membrane protein
Member: UDP-GlcNAc:betaGal beta-1,3-N-acetylglucosaminyltransferase 7, gene B3GNT7, UniProt Q8NFL0, EC 2.4.1.-
  Location: Golgi apparatus membrane; Single-pass type II membrane protein
  Function: N-acetyl glucosamine (GlcNAc) transferase that catalyzes the transfer of GlcNAc via a beta1->3 linkage from UDP-GlcNAc to the non-reducing terminal galactose (Gal) in the linearly growing chain of N- and O-linked keratan sulfate proteoglycans. Cooperates with B4GALT4 galactosyltransferase and CHST6 and CHST1 sulfotransferases to construct and elongate mono- and disulfated disaccharide units [->3Galbeta1->4(6-sulfoGlcNAcbeta)1->] and [->3(6-sulfoGalbeta)1->4(6-sulfoGlcNAcbeta)1->] within keratan sulfate polymer (PubMed:14706853, PubMed:17690104). Involved in biosynthesis of N-linked keratan sulfate proteoglycans in cornea, with an impact on proteoglycan fibril organization and corneal transparency (By similarity) (PubMed:17690104). May play a role in the maintenance of tissue architecture by suppressing cellular motility and invasion (By similarity).
  Evidence for the pathway: curator inference (PMID:14706853, PMID:17690104)
Member: N-acetyllactosaminide beta-1,3-N-acetylglucosaminyltransferase 8, gene B3GNT8, UniProt Q7Z7M8, EC 2.4.1.149
  a beta-D-galactosyl-(1->4)-N-acetyl-beta-D-glucosaminyl derivative + UDP-N-acetyl-alpha-D-glucosamine = an N-acetyl-beta-D-glucosaminyl-(1->3)-beta-D-galactosyl-(1->4)-N-acetyl-beta-D-glucosaminyl derivative + UDP + H(+) [RHEA:14389] PMID:15917431, PMID:18826941
  Location: Golgi apparatus membrane; Single-pass type II membrane protein
  Evidence for the pathway: experimental (PMID:15917431, PMID:18826941)

Pathway: protein glycosylation (protein modification) in Homo sapiens (Human). (part 1 of 6)
